Organism: Escherichia coli K-12 MG1655
EC: 5.1.3.22
General function: Involved in intramolecular oxidoreductase activity, interconverting aldoses and ketoses
Specific function: Catalyzes the isomerization of L-xylulose-5-phosphate to L-ribulose-5-phosphate. Is involved in the anaerobic L-ascorbate utilization

## Reactions
Xylulose 5-phosphate => L-ribulose 5-phosphate
L-xylulose -5-phosphate + L-Xylulose 5-phosphate => L-ribulose 5-phosphate

## Metabolites
L-ribulose 5-phosphate; L-Ribulose 5-phosphate; L-Xylulose 5-phosphate; Xylulose 5-phosphate

## Gene Ontology
Function: catalytic activity; intramolecular oxidoreductase activity; intramolecular oxidoreductase activity, interconverting aldoses and ketoses; isomerase activity
Process: carbohydrate metabolic process; metabolic process; primary metabolic process

## References
PMID 9278503, PMID 7610040, PMID 12374842, PMID 14996803, PMID 16738553, PMID 11741871

Protein: L-ribulose-5-phosphate 3-epimerase ulaE (ulaE, b4197, UniProt P39305); also called L-ascorbate utilization protein E, L-xylulose-5-phosphate 3-epimerase